Reaction: H(+) + dCMP + ADP = ATP + 2'-deoxycytidine
Mass and charge balanced.
Compounds:
- H(+) (MNXM1; mnx:PROTON), H, charge 1, SMILES [H+]
- dCMP (MNXM266; chebi:57566), C9H12N3O7P, charge -2, SMILES NC1=NC(=O)N([C@H]2C[C@H](O)[C@@H](COP(=O)([O-])[O-])O2)C=C1
- ADP (MNXM40333; chebi:456216), C10H12N5O10P2, charge -3, SMILES NC1=NC=NC2=C1N=CN2[C@@H]1O[C@H](COP(=O)([O-])OP(=O)([O-])[O-])[C@@H](O)[C@H]1O
- ATP (MNXM3; chebi:30616), C10H12N5O13P3, charge -4, SMILES NC1=NC=NC2=C1N=CN2[C@@H]1O[C@H](COP(=O)([O-])OP(=O)([O-])OP(=O)([O-])[O-])[C@@H](O)[C@H]1O
- 2'-deoxycytidine (MNXM704; chebi:15698), C9H13N3O4, charge 0, SMILES NC1=NC(=O)N([C@H]2C[C@H](O)[C@@H](CO)O2)C=C1

The same reaction in each source database:
- BiGG: ADP C10H12N5O10P2 + DCMP C9H12N3O7P + H+ = ATP C10H12N5O13P3 + Deoxycytidine
- BiGG: ADP C10H12N5O10P2 + H+ + DCMP C9H12N3O7P = ATP C10H12N5O13P3 + Deoxycytidine
- KEGG: ATP + Deoxycytidine <=> ADP + dCMP
- MetaCyc: 2'-deoxycytidine + ATP => dCMP + ADP + H+
- Rhea: 2'-deoxycytidine + ATP = dCMP + ADP + H(+)
- SABIO-RK: ATP + 2'-Deoxycytidine = ADP + dCMP
- ModelSEED: ATP + Deoxycytidine = ADP + H+ + dCMP
- VMH: ATP + Deoxycytidine => h + ADP + dCMP
- VMH: ATP + Deoxycytidine => h + dCMP + ADP

Names: Deoxycytidine kinase; Deoxycytidine kinase, mitochondrial (ATP); Deoxycytidine kinase, nuclear (ATP); ATP:deoxycitidine 5'-phosphotransferase; 2'-deoxycytidine kinase; Ara-C kinase; NTP:deoxycytidine 5'-phosphotransferase; R01666; arabinofuranosylcytosine kinase; deoxycytidine kinase; deoxycytidine kinase (phosphorylating); deoxycytidine-cytidine kinase; deoxynucleoside kinase; adenosine kinase; thymidine kinase; cytidine kinase; deoxyadenosine kinase
EC numbers: 2.7.1.145 (deoxynucleoside kinase); 2.7.1.20 (adenosine kinase); 2.7.1.21 (thymidine kinase); 2.7.1.213 (cytidine kinase); 2.7.1.74 (deoxycytidine kinase); 2.7.1.76 (deoxyadenosine kinase)
Source identifiers: BiGG ADADir, BiGG DCK1m, BiGG DCK1n, KEGG R01666, MetaCyc RXN-14093, Rhea 46040, SABIO-RK 481, ModelSEED rxn01220, VMH ADAD, VMH DCK1m, VMH DCK1n, VMH r0377
MetaNetX MNXR95433
